MNXR158659: Enoyl Coenzyme A Hydratase

Reaction: (2E,7Z)-hexadecadienoyl-CoA (MNXM1101973) + 4 H(+) (MNXM1) + H2O (WATER) = (S)-3-Hydroxy-7-Hexadecenoyl Coenzyme A (MNXM744521)
Mass and charge balanced.

The same reaction in each source database:
- BiGG HMR_3231 (Enoyl Coenzyme A Hydratase): (S)-3-Hydroxy-7-Hexadecenoyl Coenzyme A = H2O H2O + Trans,Cis-Hexadeca-2,7-Dienoyl Coenzyme A
- BiGG HMR_3347 (Enoyl Coenzyme A Hydratase): (S)-3-Hydroxy-7-Hexadecenoyl Coenzyme A = H2O H2O + Trans,Cis-Hexadeca-2,7-Dienoyl Coenzyme A
